3b-hydroxy-D5-steroids (cpd22099) in ModelSEED biochemistry

formula C19H29OR, charge 0; SMILES *C1CCC2C3CC=C4C[C@@H](O)CCC4(C)C3CCC12C

Synonyms: 3beta-hydroxy Delta(5)-steroids; 3beta-hydroxy-Delta(5)-steroids; a 3beta-hydroxy-Delta(5)-steroid; a 3beta-hydroxy-delta5-steroid

MetaCyc 3b-hydroxy-D5-steroids; ChEBI 1722

Consumed in:
- NAD + 3b-hydroxy-D5-steroids <=> NADH + H+ + 3-oxo-D5-steroids (rxn16856, EC 1.1.1.145)
- NADP + 3b-hydroxy-D5-steroids <=> NADPH + H+ + 3-oxo-D5-steroids (rxn54176)